Lipid IV(A) biosynthesis in Xanthomonas oryzae pv. oryzae (strain PXO99A)

Class: Glycolipid biosynthesis

Sub-pathway: lipid IV(A) from (3R)-3-hydroxytetradecanoyl-[acyl-carrier-protein] and UDP-N-acetyl-alpha-D-glucosamine
Step 1 of 6: Acyl-[acyl-carrier-protein]--UDP-N-acetylglucosamine O-acyltransferase, gene lpxA (PXO_01117), UniProt B2SR11, EC 2.3.1.129
  a (3R)-hydroxyacyl-[ACP] + UDP-N-acetyl-alpha-D-glucosamine = a UDP-3-O-[(3R)-3-hydroxyacyl]-N-acetyl-alpha-D-glucosamine + holo-[ACP] [RHEA:67812]
  Location: Cytoplasm
  Function: Involved in the biosynthesis of lipid A, a phosphorylated glycolipid that anchors the lipopolysaccharide to the outer membrane of the cell.
  Evidence for the pathway: by sequence model
Step 2 of 6: UDP-3-O-acyl-N-acetylglucosamine deacetylase, gene lpxC (PXO_04361), UniProt B2SNZ9, EC 3.5.1.108
  a UDP-3-O-[(3R)-3-hydroxyacyl]-N-acetyl-alpha-D-glucosamine + H2O = a UDP-3-O-[(3R)-3-hydroxyacyl]-alpha-D-glucosamine + acetate [RHEA:67816]
  Cofactors: Zn(2+)
  Evidence for the pathway: by sequence model
Step 4 of 6: UDP-2,3-diacylglucosamine hydrolase, gene lpxH (PXO_02499), UniProt B2SMK4, EC 3.6.1.54
  UDP-2-N,3-O-bis[(3R)-3-hydroxytetradecanoyl]-alpha-D-glucosamine + H2O = 2-N,3-O-bis[(3R)-3-hydroxytetradecanoyl]-alpha-D-glucosaminyl 1-phosphate + UMP + 2 H(+) [RHEA:25213]
  Cofactors: Mn(2+)
  Location: Cell inner membrane; Peripheral membrane protein; Cytoplasmic side
  Function: Hydrolyzes the pyrophosphate bond of UDP-2,3-diacylglucosamine to yield 2,3-diacylglucosamine 1-phosphate (lipid X) and UMP by catalyzing the attack of water at the alpha-P atom. Involved in the biosynthesis of lipid A, a phosphorylated glycolipid that anchors the lipopolysaccharide to the outer membrane of the cell.
  Evidence for the pathway: by sequence model
Step 6 of 6: Tetraacyldisaccharide 4'-kinase, gene lpxK (PXO_00587), UniProt B2SKI3, EC 2.7.1.130
  a lipid A disaccharide + ATP = a lipid IVA + ADP + H(+) [RHEA:67840]
  Evidence for the pathway: by sequence model
